MNXR158319: Long-Chain-Fatty-Acid Coenzyme A Ligase

Reaction: (17Z)-hexacosenoyl-CoA + diphosphate + AMP = ATP + CoA + (17Z)-hexacosenoate
Mass and charge balanced.

The same reaction in each source database:
- BiGG HMR_0345 (Long-Chain-Fatty-Acid Coenzyme A Ligase): AMP C10H12N5O7P + Diphosphate + 17Z-Hexacosenoyl Coenzyme A = ATP C10H12N5O13P3 + Coenzyme A + 17Z-Hexacosenoic Acid
- BiGG HMR_2980 (Long-Chain-Fatty-Acid Coenzyme A Ligase): AMP C10H12N5O7P + Diphosphate + 17Z-Hexacosenoyl Coenzyme A = Coenzyme A + ATP C10H12N5O13P3 + 17Z-Hexacosenoic Acid
- VMH HMR_0345: ATP + Coenzyme A + 17Z-hexacosenoic acid => AMP + Diphosphate + 17Z-Hexacosenoyl Coenzyme A
- VMH HMR_2980: ATP + Coenzyme A + 17Z-hexacosenoic acid => AMP + Diphosphate + 17Z-Hexacosenoyl Coenzyme A
